4-hydroxy-2-methyl-4-[(2E,6E)-3,7,11-trimethyldodeca-2,6,10-trien-1-yl]quinolin-3(4H)-one 1-oxide (cpd33778) in ModelSEED biochemistry

formula C25H33NO3, charge 0, mass 395.541; SMILES CC(C)=CCC/C(C)=C/CC/C(C)=C/CC1(O)C(=O)c2ccccc2[N+]([O-])=C1C; InChIKey HZBJGDKEAJESLM-YEFHWUCQSA-N

Synonyms: 3-hydroxy-2-methyl-1-oxo-3-[(2E,6E)-3,7,11-trimethyldodeca-2,6,10-trien-1-yl]-1lambda(5)-quinolin-4(3H)-one; [(2E,6E)-farnesyl]-3-hydroxy-2-methyl-1-oxo-1lambda(5)-quinolin-4-one

MetaCyc CPD-18762; ChEBI 90890

Formed in:
- 2-hydroxy-1a-methyl-7a-[(2E,6E)-farnesyl]-1a,2-dihydrooxireno[2,3-b]quinolin-7(7aH)-one <=> 4-hydroxy-2-methyl-4-[(2E,6E)-3,7,11-trimethyldodeca-2,6,10-trien-1-yl]quinolin-3(4H)-one 1-oxide (rxn47172)
Consumed in:
- 4-hydroxy-2-methyl-4-[(2E,6E)-3,7,11-trimethyldodeca-2,6,10-trien-1-yl]quinolin-3(4H)-one 1-oxide <=> 4-hydroxy-2-methyl-3-oxo-4-farnesyl-3,4-dihydroquinoline-1-oxide (rxn42127)